# UDP-N-acetyl-D-glucosamine + G00020 <=> UDP + G00021
KEGG reaction R05991

## Equation
UDP-N-acetyl-D-glucosamine + G00020 <=> UDP + G00021

## Pathways
- N-Glycan biosynthesis (map00510)
- Metabolic pathways (map01100)

## Modules
- N-glycan biosynthesis, complex type (M00075)

## Enzymes
- alpha-1,6-mannosyl-glycoprotein 6-beta-N-acetylglucosaminyltransferase (EC 2.4.1.155)

## Orthologs
- alpha-1,3(6)-mannosylglycoprotein beta-1,6-N-acetyl-glucosaminyltransferase (MGAT5, K00744): human MGAT5
- mannosyl alpha-1,6-glycoprotein beta-1,6-N-acetyl-glucosaminyltransferase, isozyme B (MGAT5B, K09661): human MGAT5B

## Cross-references
- RHEA: 16924 56091
